Organism: Homo sapiens
Assembly: Heteroundecamer

Components:
1. magnesium(2+) (CHEBI:18420), 4 copies
2. EXOSC10 (Exosome complex component 10, UniProt Q01780), 1 copy
3. EXOSC9 (Exosome complex component RRP45, UniProt Q06265), 1 copy
4. EXOSC2 (Exosome complex component RRP4, UniProt Q13868), 1 copy
5. EXOSC7 (Exosome complex component RRP42, UniProt Q15024), 1 copy
6. EXOSC6 (Exosome complex component MTR3, UniProt Q5RKV6), 1 copy
7. DIS3L (DIS3-like exonuclease 1, UniProt Q8TF46), 1 copy
8. EXOSC8 (Exosome complex component RRP43, UniProt Q96B26), 1 copy
9. EXOSC4 (Exosome complex component RRP41, UniProt Q9NPD3), 1 copy
10. EXOSC5 (Exosome complex component RRP46, UniProt Q9NQT4), 1 copy
11. EXOSC3 (Exosome complex component RRP40, UniProt Q9NQT5), 1 copy
12. EXOSC1 (Exosome complex component CSL4, UniProt Q9Y3B2), 1 copy

Disease: Pontocerebellar hypoplasia type 1 (PCH1) [MONDO:0016396]: a clinically and genetically heterogeneous group of autosomal recessive disorders with a prenatal onset characterized by diffuse muscular atrophy secondary to pontocerebellar hypoplasia and spinal cord anterior horn cell degeneration resulting in early death.; Linked with autoimmune diseases and spinal muscular atrophy.
EC: 3.1.13
Reactome: R-HSA-429971
PDB structures: 2nn6
Evidence: biological system reconstruction evidence based on inference from background scientific knowledge used in manual assertion (ECO:0005547)
References: PMID 23439679, PMID 20531386, PMID 17174896, PMID 26726035, PMID 23352926, PMID 24525139, PMID 23910895

Complex: Cytoplasmic exosome complex, DIS3L-EXOSC10 variant
Complex Portal accession: CPX-600
Also called: Nuclear exosome complex, DIS3L-RRP6 variant

3' to 5' exoribonuclease complex that is involved in RNA maturation and degradation which include the removal of unstable and aberrant transcripts and may also regulate the levels of specific transcripts in response to environmental factors. Restricted to processing linear and circular single-stranded RNAs only. RNAs with complex secondary structures, particularly at the 3' end of the molecule, may have to be unwound or pre-processed by co-factors prior to entering the complex. Although some RNAs may be targeted directly to the catalytic subunits, the majority of substrates enter the barrel-like structure of the exosome through a pore at the centre of the cap and are threaded through the central channel in a 3' to 5' orientation. The exoribonuclease activity of the catalytic subunits facilitates the degradation process. A number of different exosome variants exist in the cell that are distinguished by the inclusion of their respective catalytic subunit(s): the main cytoplasmic exosome with DIS3L (CPX-592) or DIS3L and EXOSC10 (this complex), the main nuclear exosome with DIS3 and EXOSC10 (CPX-476), the nucleolar exosome with EXOSC10 (CPX-591) and a rare variant found in both, the nucleus and cytosol, (CPX-593). The cytoplasmic RNA exosome is involved in general mRNA turnover (esp of Polymerase III transcripts) and specifically degrades inherently unstable mRNAs containing AU-rich elements (AREs) within their 3' untranslated regions and cytoplasmic rRNAs that have undergone polyadenylation. Degrades mRNAs subject to RNA interference and is involved in the following mRNA decay pathways: mRNAs with prem-primature termination codons (PTCs; the nonsense mediated decay (NMD) pathway), ones lacking termination codons altogether (the non-stop decay (NSD) pathway) and ones where ribosomes stall (the no-go decay (NGD) pathway). Seems to be involved in degradation of histone mRNA. This cytoplasmic exosome variant is rare compared to the variant lacking the Exosc10 catalytic subunit (CPX-592).

Properties: The RNA exosome contains a catalytically inactive but evolutionarily conserved core complex of 9 subunits (Exo-9). This barrel-shaped Exo-9 is formed by a hexameric ring of RNase PH domain-containing subunits EXOSC4 (RRP41) - EXOSC9 (RRP45), EXOSC5 (RRP46) - EXOSC8 (RRP43) and EXOSC6 (MTR3) - EXOSC7 (RRP42), and a peripheral cap consisting of S1 domain-containing components EXOSC1 (CSL4), EXOSC2 (RRP4) and EXOSC3 (RRP40) located on the top of the ring structure. Exo-9 has no exoribonuclease activity although an active site created in the binding surface of EXOSC4-EXOSC9 may provide very low phosphorolytic activity. Exo-9 facilitates the binding and presentation of RNA for ribonucleolysis and serves as a scaffold for the association with the catalytic subunits. Full exoribonuclease activity is only achieved when DIS3L and EXOSC10 (RRP6) bind to the base of Exo-9 and to its cap-side, respectively.

Gene Ontology: 3'-5'-exoribonuclease activity (GO:0000175); 3'-5'-exoribonuclease activity (GO:0000175); RNA processing (GO:0006396); RNA binding (GO:0003723); cytoplasmic exosome (RNase complex) (GO:0000177); RNA catabolic process (GO:0006401); cytosol (GO:0005829)